L-Tryptophan exchange in an organism that the file does not name
Subsystem of OptFlux repository model iAK692, a genome-scale metabolic model of an organism that the file does not name. It holds 2 reactions.

1. L-tryptophan transport via diffusion (extracellular to periplasm) (TRPtex)
   L-tryptophan [cytosol] <-> L-tryptophan [extra_organism] Closed in the default model.

Boundary reactions, extra_organism, closed by default: L-tryptophan.